Curated chemical-gene interactions, Comparative Toxicogenomics Database
Organism: organism not stated

The compound results in decreased activity of protein:
- FAAH (PMID 21830831)

Compound: cyclohexylcarbamic acid biphenyl-3-yl ester (MeSH C475427)
